LncRNA ANCR down-regulation promotes TGF-Beta-induced EMT and metastasis in breast cancer
LncRNA ANCR down-regulation promotes TGF-β-induced EMT and metastasis in breast cancer. Zhongwei Li, et al. Oncotarget. 2017 Sep 15;8(40):67329-67343. PMC5620176, F9

TGF-β1 induces HDAC3 increasing; then HDAC3 binding on ANCR promoter region represses ANCR transcription; moreover, ANCR decreasing results in RUNX2 expression increasing and promoting breast cancer metastasis finally.

Candidate Homo sapiens genes, from OCR of the figure and alias matching: HDAC3, ANCR, RUNX2
